cis-1,2-dihydroxy-4-methylcyclohexa-3,5-diene-1-carboxylate:NAD+ oxidoreductase (decarboxylating)
KEGG reaction R05292

[Equation]
cis-1,2-Dihydroxy-4-methylcyclohexa-3,5-diene-1-carboxylate + NAD+ <=> 4-Methylcatechol + CO2 + NADH + H+

[Compounds]
NAD+ (C00003, C21H28N7O14P2)
NADH (C00004, C21H29N7O14P2)
CO2 (C00011, CO2)
H+ (C00080, H)
cis-1,2-Dihydroxy-4-methylcyclohexa-3,5-diene-1-carboxylate (C06729, C8H10O4)
4-Methylcatechol (C06730, C7H8O2)

[Substrate-product pairs]
NAD+ / NADH (RC00001)
cis-1,2-Dihydroxy-4-methylcyclohexa-3,5-diene-1-carboxylate / 4-Methylcatechol (RC00271)

[Pathways]
Xylene degradation (map00622)
Metabolic pathways (map01100)
Microbial metabolism in diverse environments (map01120)
Degradation of aromatic compounds (map01220)

[Modules]
Benzoate degradation, benzoate => catechol / methylbenzoate => methylcatechol (M00551)

[Enzymes]
cis-1,2-dihydroxy-4-methylcyclohexa-3,5-diene-1-carboxylate dehydrogenase (EC 1.3.1.67)

[Orthologs]
dihydroxycyclohexadiene carboxylate dehydrogenase (benD-xylL, K05783)

[Cross-references]
RHEA: 24231
